# ELOVL2
Type: protein
Organism: Homo sapiens
Identifier: Q9NXB9
Protein name: Very long chain fatty acid elongase 2

Targets:
1. ELOVL2 up-regulates the quantity of 3-hydroxyoctadecanoyl-CoA (small molecule) by chemical modification. PMID 31616255
2. ELOVL2 down-regulates the quantity of palmitoyl-CoA (small molecule) by chemical modification. PMID 31616255